# POLR3D
Organism: Homo sapiens

Complexes listed under this subunit:
- DNA-directed RNA polymerase III complex: POLR3A, POLR3G, POLR3D, POLR3C, POLR3F, POLR3K, POLR3H [Compleat; PMID 9171375, 9869639, 12391170, 10623476]